Relations of Homo sapiens SLC35A1 in Recon X, through Pathway Commons
Pathway Commons derived these pairs by rule from the database's reactions. Any PMIDs belong to those reactions, and may not test the pair.

SLC35A1 catalyses a step that follows the step catalysed by ACP2 [PMID 1964451, 2249689, 9010752, 9644260, 10052592, 12759756]; ACP3 [PMID 1964451, 2249689, 9010752, 9644260, 10052592, 12759756]; ACP5 [PMID 1964451, 2249689, 9010752, 9644260, 10052592, 12759756]; ACP6 [PMID 1964451, 2249689, 9010752, 9644260, 10052592, 12759756]; AFMID [PMID 2249689, 8112313, 9010752, 9644260, 11211935, 12759756]; AK5 [PMID 9010752, 9644260, 10215863, 12759756]; ALPG [PMID 1964451, 2249689, 9010752, 9644260, 10052592, 12759756]; ALPI [PMID 1964451, 2249689, 9010752, 9644260, 10052592, 12759756]; ALPL [PMID 1964451, 2249689, 9010752, 9644260, 10052592, 12759756]; ALPP [PMID 1964451, 2249689, 9010752, 9644260, 10052592, 12759756]; CDIPT [PMID 2425833, 9010752, 9644260, 12759756]; CEPT1 [PMID 9010752, 9644260, 12759756]; CHPT1 [PMID 9010752, 9644260, 10191259, 12221122, 12759756]; CMAS [PMID 9010752, 9644260, 9689047, 12759756]; CMPK1 [PMID 9010752, 9644260, 10462544, 11912132, 12759756]; CRLS1 [PMID 9010752, 9644260, 10799718, 12759756]; HMGCR [PMID 9010752, 9644260, 9923963, 11306702, 12759756]; PGS1 [PMID 9010752, 9644260, 10799718, 12759756]; RPL36A [PMID 9010752, 9644260, 11923312, 12759756, 12906824, 15893380]; SELENOI [PMID 9010752, 9644260, 12759756]; ST3GAL1 [PMID 7901202, 8027041, 8288606, 8333853, 8611500, 8920913 and 7 more]; ST3GAL2 [PMID 7901202, 8027041, 8288606, 8333853, 8611500, 8920913 and 11 more]; ST3GAL5 [PMID 8333853, 8611500, 8920913, 9010752, 9644260, 9822625 and 10 more]; ST3GAL6 [PMID 8288606, 8333853, 8611500, 8920913, 9010752, 9644260 and 8 more]; ST6GAL1 [PMID 2373995, 8027041, 9010752, 9644260, 12235148, 12603328 and 6 more].
SLC35A1 catalyses a step that follows the step catalysed by ST6GALNAC1 [PMID 9010752, 9644260, 10536037, 10742600, 11062056, 12668675 and 3 more]; ST6GALNAC2 [PMID 9010752, 9644260, 10536037, 10742600, 11062056, 12668675 and 3 more]; ST6GALNAC3 [PMID 9010752, 9644260, 10536037, 10742600, 11062056, 12668675 and 3 more]; ST6GALNAC5 [PMID 9010752, 9644260, 10536037, 10601645, 10742600, 11062056 and 4 more]; ST6GALNAC6 [PMID 9010752, 9644260, 10536037, 10601645, 10742600, 11062056 and 4 more]; ST8SIA1 [PMID 7559389, 8631981, 9010752, 9199191, 9644260, 9826427 and 3 more]; ST8SIA5 [PMID 7559389, 8631981, 8910600, 9010752, 9199191, 9644260 and 5 more]; UCK1 [PMID 9010752, 9644260, 12759756]; UCK2 [PMID 9010752, 9644260, 12759756].
SLC35A1 catalyses a step that precedes the step catalysed by ACP2 [PMID 1964451, 2249689, 9010752, 9644260, 10052592, 12759756]; ACP3 [PMID 1964451, 2249689, 9010752, 9644260, 10052592, 12759756]; ACP5 [PMID 1964451, 2249689, 9010752, 9644260, 10052592, 12759756]; ACP6 [PMID 1964451, 2249689, 9010752, 9644260, 10052592, 12759756]; AFMID [PMID 2249689, 8112313, 9010752, 9644260, 11211935, 12759756]; AK5 [PMID 9010752, 9644260, 10215863, 12759756]; ALPG [PMID 1964451, 2249689, 9010752, 9644260, 10052592, 12759756]; ALPI [PMID 1964451, 2249689, 9010752, 9644260, 10052592, 12759756]; ALPL [PMID 1964451, 2249689, 9010752, 9644260, 10052592, 12759756]; ALPP [PMID 1964451, 2249689, 9010752, 9644260, 10052592, 12759756]; CDIPT [PMID 2425833, 9010752, 9644260, 12759756]; CHPT1 [PMID 9010752, 9644260, 10191259, 12221122, 12759756]; CMPK1 [PMID 9010752, 9644260, 10462544, 11912132, 12759756]; HMGCR [PMID 9010752, 9644260, 9923963, 11306702, 12759756]; NT5C3A [PMID 9010752, 9644260, 11795870, 12759756]; ST3GAL1 [PMID 7901202, 8027041, 8288606, 8333853, 8611500, 8920913 and 7 more]; ST3GAL2 [PMID 7901202, 8027041, 8288606, 8333853, 8611500, 8920913 and 11 more]; ST3GAL5 [PMID 8333853, 8611500, 8920913, 9010752, 9644260, 9822625 and 10 more]; ST3GAL6 [PMID 8288606, 8333853, 8611500, 8920913, 9010752, 9644260 and 8 more]; ST6GAL1 [PMID 2373995, 8027041, 9010752, 9644260, 12235148, 12603328 and 6 more]; ST6GALNAC1 [PMID 9010752, 9644260, 10536037, 10742600, 11062056, 12668675 and 3 more]; ST6GALNAC2 [PMID 9010752, 9644260, 10536037, 10742600, 11062056, 12668675 and 3 more]; ST6GALNAC3 [PMID 9010752, 9644260, 10536037, 10742600, 11062056, 12668675 and 3 more]; ST6GALNAC5 [PMID 9010752, 9644260, 10536037, 10601645, 10742600, 11062056 and 4 more]; ST6GALNAC6 [PMID 9010752, 9644260, 10536037, 10601645, 10742600, 11062056 and 4 more].
SLC35A1 catalyses a step that precedes the step catalysed by ST8SIA1 [PMID 7559389, 8631981, 9010752, 9199191, 9644260, 9826427 and 3 more]; ST8SIA5 [PMID 7559389, 8631981, 8910600, 9010752, 9199191, 9644260 and 5 more].
SLC35A1 controls transport of the chemical CMP-N-acetyl-beta-neuraminate(2-) [PMID 9010752, 9644260, 12759756, 15576474]; cytidine 5'-monophosphate(2-) [PMID 9010752, 9644260, 12759756, 15576474].